# Fibrinogen binding inhibitor peptide
KEGG compound C15897

Properties:
Sequence: His His Leu Gly Gly Ala Lys Gln Ala Gly Asp Val
Type: Peptide

Cross-references:
PubChem: 47205216
ChEBI: 80159
J-GLOBAL: J689.214K
